Reaction: UDP + 1-18:1-2-16:0-digalactosyldiacylglycerol = UDP-alpha-D-galactose + 18:1-16:1-MGDG
Not balanced or not checked.
Compounds:
- UDP (MNXM1102128; chebi:58223), C9H11N2O12P2, charge -3, SMILES O=C1C=CN([C@@H]2O[C@H](COP(=O)([O-])OP(=O)([O-])[O-])[C@@H](O)[C@H]2O)C(=O)N1
- 1-18:1-2-16:0-digalactosyldiacylglycerol (MNXM13871; metacycM:CPD-8160), C49H90O15, charge 0, SMILES CCCCCCCC/C=C\CCCCCCCC(=O)OC[C@H](CO[C@@H]1O[C@H](CO[C@@H]2O[C@H](CO)[C@H](O)[C@H](O)[C@H]2O)[C@H](O)[C@H](O)[C@H]1O)OC(=O)CCCCCCCCCCCCCCC
- UDP-alpha-D-galactose (MNXM1104754; chebi:66914), C15H22N2O17P2, charge -2, SMILES O=C1C=CN([C@@H]2O[C@H](COP(=O)([O-])OP(=O)([O-])O[C@H]3O[C@H](CO)[C@H](O)[C@H](O)[C@H]3O)[C@@H](O)[C@H]2O)C(=O)N1
- 18:1-16:1-MGDG (MNXM7971; chebi:191330), C43H78O10, charge 0, SMILES CCCCCCCC/C=C\CCCCCCCC(=O)OC[C@H](CO[C@@H]1O[C@H](CO)[C@H](O)[C@H](O)[C@H]1O)OC(=O)CCCCC/C=C\CCCCCCCC

The same reaction in each source database:
- ModelSEED: UDP-galactose + 2 H+ + 1-(9Z-octadecenoyl)-2-(7Z-hexadecenoyl)-3-O-beta-D-galactosyl-sn-glycerol, = UDP + 1-18:1-2-16:0-digalactosyldiacylglycerol

Names: Digalactosyldiacylglycerol synthase; RXN-1225.c.chlamyexp.CPD-2188_CPD-8160; digalactosyldiacylglycerol synthase
EC numbers: 2.4.1.241 (digalactosyldiacylglycerol synthase)
Source identifiers: ModelSEED rxn38916
MetaNetX MNXR182606
